lysophospholipase
Rhea reaction RHEA:15177

Enzyme classification: EC 3.1.1.5, lysophospholipase
Equation: a 1-acyl-sn-glycero-3-phosphocholine + H2O = sn-glycerol 3-phosphocholine + a fatty acid + H(+)
Left side:
- a 1-acyl-sn-glycero-3-phosphocholine [1-O-acyl-sn-glycero-3-phosphocholine]: CHEBI:58168; formula C9H19NO7PR, charge 0; SMILES [1*]C(=O)OC[C@@H](O)COP(=O)([O-])OCC[N+](C)(C)C
- H2O [water]: CHEBI:15377; formula H2O, charge 0; SMILES O
Right side:
- sn-glycerol 3-phosphocholine [choline alfoscerate]: CHEBI:16870; formula C8H20NO6P, charge 0; SMILES C[N+](C)(C)CCOP(=O)([O-])OC[C@H](O)CO
- a fatty acid [fatty acid anion]: CHEBI:28868; formula CO2R, charge -1; SMILES *C(=O)[O-]
- H(+) [hydron]: CHEBI:15378; formula H, charge 1; SMILES [H+]
Reaction SMILES (left to right): [1*]C(=O)OC[C@@H](O)COP(=O)([O-])OCC[N+](C)(C)C.[H]O[H]>>C[N+](C)(C)CCOP(=O)([O-])OC[C@H](O)CO.*C(=O)[O-].[H+]
Status: approved, chemically balanced.
Gene Ontology function: GO:0004622 phosphatidylcholine lysophospholipase A1 activity
Cross-references: EcoCyc LYSOPHOSPHOLIPASE-RXN; MetaCyc LYSOPHOSPHOLIPASE-RXN; KEGG R02746
General form of 1 reaction(s):
- 1-hexadecanoyl-sn-glycero-3-phosphocholine + H2O = sn-glycerol 3-phosphocholine + hexadecanoate + H(+) (RHEA:40435)

Enzymes curated in Swiss-Prot (123 proteins, 64 organisms):
- Cricetulus griseus (Chinese hamster) (Cricetulus barabensis griseus): PLA2G6, 85/88 kDa calcium-independent phospholipase A2 (A0A3L7I2I8; physiological direction left-to-right; experimental; PMID:15908428, PMID:9079687)
- Cryptococcus neoformans (strain H99 / ATCC 208821 / CBS 10515 / FGSC 9487) (Cryptococcus neoformans var. grubii serotype A): PLB1, Phospholipase B (Q9P8P2; experimental; PMID:10749672, PMID:16524904)
- Homo sapiens (Human): PLA2G6, 85/88 kDa calcium-independent phospholipase A2 (O60733; physiological direction left-to-right; experimental; PMID:20886109); PLA2G4B, Cytosolic phospholipase A2 beta (P0C869; physiological direction left-to-right; experimental; PMID:10358058, PMID:16617059); LIPC, Hepatic triacylglycerol lipase (P11150; by similarity); PLA2G4A, Cytosolic phospholipase A2 (P47712; physiological direction left-to-right; experimental; PMID:12672805, PMID:16617059); PLB1, Phospholipase B1, membrane-associated (Q6P1J6; physiological direction left-to-right; by similarity); PNPLA7, Patatin-like phospholipase domain-containing protein 7 (Q6ZV29; physiological direction left-to-right; by similarity); ASPG, 60 kDa lysophospholipase (Q86U10; physiological direction left-to-right; by similarity); PNPLA6, Patatin-like phospholipase domain-containing protein 6 (Q8IY17; physiological direction left-to-right; experimental; PMID:15044461); PLA2G15, Lysosomal phospholipase A and acyltransferase (Q8NCC3; physiological direction left-to-right; experimental; PMID:10092508); PNPLA8, Calcium-independent phospholipase A2-gamma (Q9NP80; physiological direction left-to-right; experimental; PMID:15908428); PLA2G4C, Cytosolic phospholipase A2 gamma (Q9UP65; physiological direction left-to-right; experimental; PMID:14529291, PMID:15944408, PMID:19501189)
- Mus musculus (Mouse): Aspg, 60 kDa lysophospholipase (A0JNU3; physiological direction left-to-right; by similarity); Pnpla7, Patatin-like phospholipase domain-containing protein 7 (A2AJ88; physiological direction left-to-right; experimental; PMID:18086666, PMID:28887301); Pla2g4b, Cytosolic phospholipase A2 beta (P0C871; physiological direction left-to-right; experimental; PMID:20705608); Lipc, Hepatic triacylglycerol lipase (P27656; by similarity); Pla2g4a, Cytosolic phospholipase A2 (P47713; physiological direction left-to-right; by similarity); Pla2g6, 85/88 kDa calcium-independent phospholipase A2 (P97819; physiological direction left-to-right; by similarity); Pnpla6, Patatin-like phospholipase domain-containing protein 6 (Q3TRM4; physiological direction left-to-right; experimental; PMID:18086666, PMID:16963094); Plb1, Phospholipase B1, membrane-associated (Q3TTY0; physiological direction left-to-right; by similarity); Pla2g4c, Cytosolic phospholipase A2 gamma (Q64GA5; physiological direction left-to-right; by similarity); Pnpla8, Calcium-independent phospholipase A2-gamma (Q8K1N1; physiological direction left-to-right; by similarity); Pla2g15, Lysosomal phospholipase A and acyltransferase (Q8VEB4; physiological direction left-to-right; by similarity)
- Rattus norvegicus (Rat): Pnpla8, Calcium-independent phospholipase A2-gamma (D3ZRC4; physiological direction left-to-right; by similarity); Plb1, Phospholipase B1, membrane-associated (O54728; physiological direction left-to-right; experimental; PMID:11401559, PMID:9442064, PMID:9442065); Aspg, 60 kDa lysophospholipase (O88202; physiological direction left-to-right; experimental; PMID:10320809, PMID:8119970, PMID:9575212); Lipc, Hepatic triacylglycerol lipase (P07867; experimental; PMID:1531641); Pla2g4a, Cytosolic phospholipase A2 (P50393; physiological direction left-to-right; by similarity); Pla2g6, 85/88 kDa calcium-independent phospholipase A2 (P97570; physiological direction left-to-right; by similarity); Pnpla7, Patatin-like phospholipase domain-containing protein 7 (Q5BK26; physiological direction left-to-right; by similarity); Pla2g15, Lysosomal phospholipase A and acyltransferase (Q675A5; physiological direction left-to-right; by similarity)
- Saccharomyces cerevisiae (strain ATCC 204508 / S288c) (Baker's yeast): PLB1, Lysophospholipase 1 (P39105; experimental; PMID:10497163, PMID:8051052); PLB2, Lysophospholipase 2 (Q03674); NTE1, Lysophospholipase NTE1 (Q04958; physiological direction left-to-right; experimental; PMID:15044461); PLB3, Lysophospholipase 3 (Q08108; physiological direction left-to-right; experimental; PMID:10497163)
- Vespa orientalis (Oriental hornet): Orientotoxin-1 (Q7M3V4; experimental; PMID:2742606)
- Vespa velutina (Asian yellow-legged hornet): Phospholipase A1 verutoxin-1 (P0DMB6; physiological direction left-to-right; experimental; PMID:10484737); Phospholipase A1 verutoxin-2a (P0DMB7; physiological direction left-to-right; experimental; PMID:10484737); Phospholipase A1 verutoxin-2b (P0DMB8; physiological direction left-to-right; experimental; PMID:10484737)
- Aspergillus clavatus (strain ATCC 1007 / CBS 513.65 / DSM 816 / NCTC 3887 / NRRL 1 / QM 1276 / 107): nte1, Lysophospholipase nte1 (A1C9L6)
- Aspergillus fischeri (strain ATCC 1020 / DSM 3700 / CBS 544.65 / FGSC A1164 / JCM 1740 / NRRL 181 / WB 181) (Neosartorya fischeri): nte1, Lysophospholipase nte1 (A1D9Y2)
- Aspergillus fumigatus (strain ATCC MYA-4609 / CBS 101355 / FGSC A1100 / Af293) (Neosartorya fumigata): plb1, Lysophospholipase 1 (P0C957); plb3, Lysophospholipase 3 (P0C958); nte1, Lysophospholipase nte1 (Q4WA15); plb2, Lysophospholipase 2 (Q9P8P4)
- Aspergillus fumigatus (strain CBS 144.89 / FGSC A1163 / CEA10) (Neosartorya fumigata): plb3, Lysophospholipase 3 (B0XZV8); plb2, Lysophospholipase 2 (B0Y1M7); plb1, Lysophospholipase 1 (B0Y665)
- Aspergillus nidulans (strain FGSC A4 / ATCC 38163 / CBS 112.46 / NRRL 194 / M139) (Emericella nidulans): nte1, Lysophospholipase nte1 (Q5BAE9)
- Aspergillus niger (strain ATCC MYA-4892 / CBS 513.88 / FGSC A1513): nte1, Lysophospholipase nte1 (A2R350)
- Aspergillus oryzae (strain ATCC 42149 / RIB 40) (Yellow koji mold): nte1, Lysophospholipase nte1 (Q2UDH2)
- Aspergillus terreus (strain NIH 2624 / FGSC A1156): nte1, Lysophospholipase nte1 (Q0CNC7)
- Bos taurus (Bovine): PLA2G4A, Cytosolic phospholipase A2 (A4IFJ5; physiological direction left-to-right; by similarity); LIPC, Hepatic triacylglycerol lipase (Q3SZ79; by similarity); PLA2G15, Lysosomal phospholipase A and acyltransferase (Q8WMP9; physiological direction left-to-right; by similarity)
- Candida albicans (Yeast): PLB2, Lysophospholipase 2 (O93795); PLB3, Lysophospholipase 3 (Q9UVX1)
- Candida albicans (strain SC5314 / ATCC MYA-2876) (Yeast): NTE1, Lysophospholipase NTE1 (Q5A368); PLB1, Lysophospholipase 1 (Q9UWF6; by similarity)
- Candida glabrata (strain ATCC 2001 / BCRC 20586 / JCM 3761 / NBRC 0622 / NRRL Y-65 / CBS 138) (Yeast) (Nakaseomyces glabratus): NTE1, Lysophospholipase NTE1 (Q6FKJ1); PLB2, Lysophospholipase 2 (Q8TG06; by similarity); PLB1, Lysophospholipase 1 (Q8TG07)
- Canis lupus familiaris (Dog) (Canis familiaris): PLA2G15, Lysosomal phospholipase A and acyltransferase (Q6XPZ3; physiological direction left-to-right; by similarity)
- Cavia porcellus (Guinea pig): PLB1, Phospholipase B1, membrane-associated (O70320; physiological direction left-to-right; by similarity)
- Chaetomium globosum (strain ATCC 6205 / CBS 148.51 / DSM 1962 / NBRC 6347 / NRRL 1970) (Soil fungus): NTE1, Lysophospholipase NTE1 (Q2H0D3)
- Coccidioides immitis (strain RS) (Valley fever fungus): NTE1, Lysophospholipase NTE1 (Q1DLC7)
- Cryptococcus deneoformans (strain B-3501A) (Cryptococcus neoformans var. neoformans serotype D): NTE1, Lysophospholipase NTE1 (P0CP37); PLB1, Phospholipase B (P0CP75)
- Cryptococcus deneoformans (strain JEC21 / ATCC MYA-565) (Cryptococcus neoformans var. neoformans serotype D): NTE1, Lysophospholipase NTE1 (P0CP36); PLB1, Phospholipase B (P0CP74)
- Danio rerio (Zebrafish) (Brachydanio rerio): pla2g4a, Cytosolic phospholipase A2 (P50392)
- Debaryomyces hansenii (strain ATCC 36239 / CBS 767 / BCRC 21394 / JCM 1990 / NBRC 0083 / IGC 2968) (Yeast) (Torulaspora hansenii): NTE1, Lysophospholipase NTE1 (Q6BQK9)
- Drosophila ananassae (Fruit fly): sws, Neuropathy target esterase sws (B3MRI9; by similarity)
- Drosophila erecta (Fruit fly): sws, Neuropathy target esterase sws (B3NY03; by similarity)
- Drosophila grimshawi (Hawaiian fruit fly) (Idiomyia grimshawi): sws, Neuropathy target esterase sws (B4JLX2; by similarity)
- Drosophila melanogaster (Fruit fly): sws, Neuropathy target esterase sws (Q9U969; by similarity)
- Drosophila mojavensis (Fruit fly): sws, Neuropathy target esterase sws (B4L535; by similarity)
- Drosophila persimilis (Fruit fly): sws, Neuropathy target esterase sws (B4H3U8; by similarity)
- Drosophila pseudoobscura pseudoobscura (Fruit fly): sws, Neuropathy target esterase sws (B5DKS8; by similarity)
- Drosophila sechellia (Fruit fly): sws, Neuropathy target esterase sws (B4IL64; by similarity)
- Drosophila virilis (Fruit fly): sws, Neuropathy target esterase sws (B4M709; by similarity)
- Drosophila willistoni (Fruit fly): sws, Neuropathy target esterase sws (B4N1W9; by similarity)
- Drosophila yakuba (Fruit fly): sws, Neuropathy target esterase sws (B4Q0P3; by similarity)
- Encephalitozoon cuniculi (strain GB-M1) (Microsporidian parasite): NTE1, Lysophospholipase NTE1 (Q8SVN8)
- Equus caballus (Horse): PLA2G4A, Cytosolic phospholipase A2 (O77793; physiological direction left-to-right; by similarity)
- Eremothecium gossypii (strain ATCC 10895 / CBS 109.51 / FGSC 9923 / NRRL Y-1056) (Yeast) (Ashbya gossypii): NTE1, Lysophospholipase NTE1 (Q756Z0)
- Escherichia coli (strain K12): pldB, Lysophospholipase L2 (P07000); tesA, Thioesterase 1/protease 1/lysophospholipase L1 (P0ADA1; curator inference; PMID:10423542, PMID:1864840)
- Escherichia coli O6:H1 (strain CFT073 / ATCC 700928 / UPEC): tesA, Thioesterase 1/protease 1/lysophospholipase L1 (P0ADA2; by similarity); pldB, Lysophospholipase L2 (P59588)
- Gallus gallus (Chicken): PLA2G4A, Cytosolic phospholipase A2 (P49147)
- Haemophilus influenzae (strain ATCC 51907 / DSM 11121 / KW20 / Rd): pldB, Probable lysophospholipase L2 (P44800)
- Kluyveromyces lactis (strain ATCC 8585 / CBS 2359 / DSM 70799 / NBRC 1267 / NRRL Y-1140 / WM37) (Yeast) (Candida sphaerica): PLB, Lysophospholipase (O59863); NTE1, Lysophospholipase NTE1 (Q6CWC2)
- Lodderomyces elongisporus (strain ATCC 11503 / CBS 2605 / JCM 1781 / NBRC 1676 / NRRL YB-4239) (Yeast) (Saccharomyces elongisporus): NTE1, Lysophospholipase NTE1 (A5E708)
- Meyerozyma guilliermondii (strain ATCC 6260 / CBS 566 / DSM 6381 / JCM 1539 / NBRC 10279 / NRRL Y-324) (Yeast) (Candida guilliermondii): NTE1, Lysophospholipase NTE1 (A5DHA3)
- Monodelphis domestica (Gray short-tailed opossum): PLB1, Phospholipase B1, membrane-associated (Q06HQ7; physiological direction left-to-right; by similarity)
- Mycosarcoma maydis (Corn smut fungus) (Ustilago maydis): NTE1, Lysophospholipase NTE1 (Q4PF83)
- Neurospora crassa (strain ATCC 24698 / 74-OR23-1A / CBS 708.71 / DSM 1257 / FGSC 987): lpl, Lysophospholipase (O42790); nte1, Lysophospholipase nte1 (Q7S8J1)
- Oryctolagus cuniculus (Rabbit): LIPC, Hepatic triacylglycerol lipase (O46559; by similarity); PLB1, Phospholipase B1, membrane-associated (Q05017; physiological direction left-to-right; by similarity); PNPLA8, Calcium-independent phospholipase A2-gamma (Q5XTS1; physiological direction left-to-right; by similarity); PLA2G4A, Cytosolic phospholipase A2 (Q9TT38; physiological direction left-to-right; by similarity)
- Parastagonospora nodorum (strain SN15 / ATCC MYA-4574 / FGSC 10173) (Glume blotch fungus) (Phaeosphaeria nodorum): NTE1, Lysophospholipase NTE1 (Q0UJ42)
- Penicillium chrysogenum (Penicillium notatum): Lysophospholipase (P39457)
- Pongo abelii (Sumatran orangutan) (Pongo pygmaeus abelii): PLA2G4A, Cytosolic phospholipase A2 (Q5R8A5; physiological direction left-to-right; by similarity); PNPLA6, Patatin-like phospholipase domain-containing protein 6 (Q5RDS0; physiological direction left-to-right; by similarity)
- Pyricularia oryzae (strain 70-15 / ATCC MYA-4617 / FGSC 8958) (Rice blast fungus) (Magnaporthe oryzae): NTE1, Lysophospholipase NTE1 (A4QVZ8)
- Scheffersomyces stipitis (strain ATCC 58785 / CBS 6054 / NBRC 10063 / NRRL Y-11545) (Yeast) (Pichia stipitis): NTE1, Lysophospholipase NTE1 (A3LYZ4)
- Schizosaccharomyces pombe (strain 972 / ATCC 24843) (Fission yeast): plb3, Probable lysophospholipase 3 (O13857); plb4, Probable lysophospholipase 4 (P0CU02); SPBC1348.10c, Putative lysophospholipase SPBC1348.10c (P0CU03); plb1, Lysophospholipase 1 (P78854); nte1, Lysophospholipase NTE1 (Q9USJ4); plb2, Probable lysophospholipase 2 (Q9UTH5); plb5, Probable lysophospholipase 5 (Q9Y7N6)
- Torulaspora delbrueckii (Yeast) (Candida colliculosa): Lysophospholipase (Q11121)
- Trichophyton mentagrophytes (strain ATCC MYA-4681 / CBS 112371) (Arthroderma benhamiae): ARB_05919, Lysophospholipase ARB_05919 (D4ANV2; by similarity)
- Xenopus laevis (African clawed frog): pla2g4a, Cytosolic phospholipase A2 (Q7T0T9)
- Xenopus tropicalis (Western clawed frog) (Silurana tropicalis): pla2g4a, Cytosolic phospholipase A2 (B1WAZ6)
- Yarrowia lipolytica (strain CLIB 122 / E 150) (Yeast) (Candida lipolytica): NTE1, Lysophospholipase NTE1 (Q6CF18)

Literature: PMID:7278668, PMID:8119970, PMID:12640454, PMID:12805562, PMID:4693514, PMID:13607409, PMID:9576844, PMID:11927584, PMID:18910725, PMID:15908428, PMID:13032127
